A KEGG ortholog group

## Pathways
  Homologous recombination (map03440)

## Functional classification
  KEGG Orthology (KO) > Brite Hierarchies > Protein families: genetic information processing > DNA repair and recombination proteins
  DNA repair and recombination proteins > Eukaryotic type > DSBR (double strand breaks repair) > HR (homologous recombination) > Rad52 family proteins

This ortholog is DNA repair and recombination protein RAD52.
KEGG ortholog K10873
Symbol: RAD52

## Genes in model organisms
  Homo sapiens (human): RAD52
  Mus musculus (house mouse): Rad52
  Saccharomyces cerevisiae (budding yeast): RAD52
  Rattus norvegicus (rat): Rad52
  Danio rerio (zebrafish): rad52
  Schizosaccharomyces pombe (fission yeast): rti1, rad52

## References
  Kitao H and Yuan ZM. Regulation of ionizing radiation-induced Rad52 nuclear foci formation by c-Abl-mediated phosphorylation. J Biol Chem 277:48944-8 (2002) doi:10.1074/jbc.M208151200
  Suto K et al. A double-strand break repair component is essential for S phase completion in fission yeast cell cycling. Mol Biol Cell 10:3331-43 (1999) doi:10.1091/mbc.10.10.3331
